Pathway figure: Network of 25 target genes and their interactive genes involved in regulating apoptosis and autophagy
Paper: MicroRNA Expression Profile in RAW264.7 cells in Response to Brucella melitensis Infection. Ke Zheng, et al. Int J Biol Sci. 2012;8(7):1013-1022. PMC3421232, F5
Candidate Homo sapiens genes, from OCR of the figure and alias matching: MTOR, FASN, FADD, CASP10, CASP12, BAD, CASP8, CASP3, TRADD, BID, ATG14, IRAK2, CASP9, PIK3R4, PIK3C3, PIK3CA

Caption: Network of 25 target genes and their interactive genes involved in regulating apoptosis and autophagy. The target genes (cycles) are coloured with red, the genes (round rectangles ) interacting with target genes are coloured with green, the survival/death genes (diamond) are coloured with blue, the another pathways (hexagon) are coloured with purple, and the target compounds are coloured with gray. The solid line with delta tip represents direct activation, the solid line with “T” tip represents direct inhibition, the dash line with delta tip represents indirect activation, the dash line with “T” tip represents indirect inhibition, the cross-shape line represent dissociation, and “+p”, “-p” represent phosphorylation and dephosphorylation, respectively. The interactions between target genes and other genes are involved in apoptosis extrinsic (including fas,IL-1,IL-3 pathway) and intrinsic (mitochondria-associated pathway) pathways, and autophagy induction and vesicle nucleation processes.
